Possible Homo sapiens genes, matched automatically to the figure's text: KLK4, TPSAB1, TPSB2, TPSD1, TPSG1, CMA1, IGHE, SPACA9, SPG21, FGA, FGB, FGG, PLG, FCER1A, MS4A2, FCGR3A, FCGR3B

Caption: Influence of mast cell degranulation on the coagulation pathway
Paper: Hypofibrinogenemia Following an Anaphylactic Shock Caused by a Neuromuscular Blocking Agent—Case Report. Michael Iarossi, et al. Case Rep Crit Care. 2025;2025(NA). PMC12407289, F2
Pathway figure: Hypofibrinogenemia Following an Anaphylactic Shock Caused by a Neuromuscular Blocking Agent—Case Report
